Xorphanol mesylate (USAN)
KEGG drug D06342

[Properties]
Formula: C23H31NO. CH4SO3
Exact mass: 433.2287
Mol weight: 433.61

[Efficacy]
Analgesic, Opioid receptor agonist

[Targets]
OPRD1
OPRK1
OPRM1

[Pathways of the targets]
Neuroactive ligand-receptor interaction (hsa04080)

[Class]
Analgesic
DG01984  Opioid analgesics

[Classification]
Drug groups > Analgesic > DG01984  Opioid analgesics
Target-based classification of drugs > G Protein-coupled receptors > Rhodopsin family > Opioid > OPRM1
Target-based classification of drugs > G Protein-coupled receptors > Rhodopsin family > Opioid > OPRK1
Target-based classification of drugs > G Protein-coupled receptors > Rhodopsin family > Opioid > OPRD1

[Cross-references]
CAS: 77287-90-2
PubChem: 47207999
LigandBox: D06342
